Core hypothalamic energy homeostatic circuit and the dopamine reward pathway
Obesity Drug Update: The Lost Decade?. Fayi Yao, et al. Pharmaceuticals (Basel). 2010 Dec;3(12):3494-3521. PMC4034063, F1

The core hypothalamic energy homeostatic circuit and the dopamine reward pathway. Neuronal subtypes expressing neuropeptide-Y and agouti related peptide (NPY/AGRP), proopiomelanocortin (POMC), the melanocortin-4 receptor (MC4R) and dopamine (DA) are in yellow. Rectangles indicate various anatomical loci: ARC = arcuate nucleus, PVN = paraventricular nucleus, VMH = ventromedial hypothalamus, LH = lateral hypothalamus, VTA = ventral tegmental area, NUC. ACC. = nucleus accumbens. Other abbreviations: MCH = melanocyte stimulating hormone. ORX = orexins. (+) = excitatory input. (−) = inhibitory input.

Text mining of the figure suggests these Homo sapiens genes: MC4R, ARC, NPY, POMC, AGRP
